Organism: Homo sapiens
Source: CORUM
Cell line: mitochondria from frozen HeLa cells; multiple human adult and fetal tissues
Purification: coimmunoprecipitation; far western blotting; molecular sieving
Reference: PMID 10339406

Subunits (3):
- TIMM17A (translocase of inner mitochondrial membrane 17A): Mitochondrial import inner membrane translocase subunit Tim17-A
- TIMM23 (translocase of inner mitochondrial membrane 23): Mitochondrial import inner membrane translocase subunit Tim23
- TIMM44 (translocase of inner mitochondrial membrane 44): Mitochondrial import inner membrane translocase subunit TIM44

Complex: TIM23 subcomplex (TIMM17A, TIMM23, TIMM44), mitochondrial
Translocation of nuclear-encoded mitochondrial preproteins is mediated by translocases in the outer (TOM) and inner (TIM) membranes.
Synonyms: TIM (TIM17A, TIM23, TIM44) complex, mitochondrial
Functions: mitochondrion; mitochondrial inner membrane; TIM23 mitochondrial import inner membrane translocase complex; protein targeting to mitochondrion; mitochondrial transport; protein transport; protein transmembrane transport
